Pathway: peptidoglycan recycling
Organism: Shigella boydii serotype 4 (strain Sb227)

Class: Cell wall biogenesis

Member: Anhydro-N-acetylmuramic acid kinase, gene anmK (SBO_1494), UniProt Q320Z7, EC 2.7.1.170
  1,6-anhydro-N-acetyl-beta-muramate + ATP + H2O = N-acetyl-D-muramate 6-phosphate + ADP + H(+) [RHEA:24952]
  Evidence for the pathway: by sequence model
Member: N-acetylmuramic acid 6-phosphate etherase, gene murQ (SBO_2453), UniProt Q31Y51, EC 4.2.1.126
  N-acetyl-D-muramate 6-phosphate + H2O = N-acetyl-D-glucosamine 6-phosphate + (R)-lactate [RHEA:26410]
  Function: Specifically catalyzes the cleavage of the D-lactyl ether substituent of MurNAc 6-phosphate, producing GlcNAc 6-phosphate and D-lactate. Together with AnmK, is also required for the utilization of anhydro-N-acetylmuramic acid (anhMurNAc) either imported from the medium or derived from its own cell wall murein, and thus plays a role in cell wall recycling.
  Evidence for the pathway: by sequence model
Member: N-acetyl-D-glucosamine kinase, gene nagK (SBO_1942), UniProt Q31ZH6, EC 2.7.1.59
  N-acetyl-D-glucosamine + ATP = N-acetyl-D-glucosamine 6-phosphate + ADP + H(+) [RHEA:17417]
  Function: Catalyzes the phosphorylation of N-acetyl-D-glucosamine (GlcNAc) derived from cell-wall degradation, yielding GlcNAc-6-P.
  Evidence for the pathway: by sequence model
Member: Beta-hexosaminidase, gene nagZ (SBO_1954), UniProt Q31ZG4, EC 3.2.1.52
  Hydrolysis of terminal non-reducing N-acetyl-D-hexosamine residues in N-acetyl-beta-D-hexosaminides.
  Location: Cytoplasm
  Evidence for the pathway: by sequence model
